BioModels BIOMD0000000629: Haffez2017 - RAR interaction with synthetic analogues

Organism: cellular organisms
Publication: doi:10.1039/C6MD00680A
Annotated as: GO:0048384, GO:0042974

Haffez2017 - RAR interaction with synthetic analogues
This model is described in the article:
The molecular basis of the interactions between synthetic retinoic acid analogues and the retinoic acid receptors
Hesham Haffez, David R. Chisholm, Roy Valentine, Ehmke Pohl, Christopher Redfern and Andrew Whiting
MedChemComm
Abstract:
All-trans-retinoic acid (ATRA) and its synthetic analogues EC23 and EC19 direct cellular differentiation by interacting as ligands for the retinoic acid receptor (RARα, β and γ) family of nuclear receptor proteins. To date, a number of crystal structures of natural and synthetic ligands complexed to their target proteins have been solved, providing molecular level snap-shots of ligand binding. However, a deeper understanding of receptor and ligand flexibility and conformational freedom is required to develop stable and effective ATRA analogues for clinical use. Therefore, we have used molecular modelling techniques to define RAR interactions with ATRA and two synthetic analogues, EC19 and EC23, and compared their predicted biochemical activities to experimental measurements of relative ligand affinity and recruitment of coactivator proteins. A comprehensive molecular docking approach that explored the conformational space of the ligands indicated that ATRA is able to bind the three RAR proteins in a number of conformations with one extended structure being favoured. In contrast the biologically-distinct isomer, 9-cis-retinoic acid (9CRA), showed significantly less conformational flexibility in the RAR binding pockets. These findings were used to inform docking studies of the synthetic retinoids EC23 and EC19, and their respective methyl esters. EC23 was found to be an excellent mimic for ATRA, and occupied similar binding modes to ATRA in all three target RAR proteins. In comparison, EC19 exhibited an alternative binding mode which reduces the strength of key polar interactions in RARα/γ but is well-suited to the larger RARβ binding pocket. In contrast, docking of the corresponding esters revealed the loss of key polar interactions which may explain the much reduced biological activity. Our computational results were complemented using an in vitro binding assay based on FRET measurements, which showed that EC23 was a strongly binding, pan-agonist of the RARs, while EC19 exhibited specificity for RARβ, as predicted by the docking studies. These findings can account for the distinct behaviour of EC23 and EC19 in cellular differentiation assays, and additionally, the methods described herein can be further applied to the understanding of the molecular basis for the selectivity of different retinoids to RARα, β and γ.

Compartments: Cell (size 1) GO:0005737, GO:0005623

Species
- Ligand: symbol L; initial 0.0005; CHEBI:15367. Ligand is either natural retinoid (ATRA), or synthetic retinoid as EC19, EC23,...
- Ligand-Receptor: symbol LR; initial 0; CHEBI:15367; UniProt P10276 RARA. Ligand-Receptor represents the intermediate complex formation between ligand and retinoic acid receptor in μmol The formation of this complex is controlled by k1/k2 ratio which represents the ligand binding affinity. The higher k1/k2 ratio, the better binding interaction of ligand to its cognate receptor
- Receptor: symbol R; initial 0.0035; UniProt P10276 RARA. Examples of receptors; Retinoic acid receptor (RAR)-alpha,-beta and -gamma. The principle is the same and the concentrations used here are for RAR-alpha
- CoActivator: symbol CA; initial 30; CHEBI:16670; CHEBI:42492. Examples for co-activators: steroid receptor co-activator-1 (SRC-1), co-activator-X (COACT-X) and CREB binding protein (CBP) (also known as P-300)
- Ligand-Receptor-CoActivator: symbol LRCA; initial 0; CHEBI:15367; UniProt P10276 RARA. Ligand-Receptor-CoActivator represents the final complex formation between ligand, retinoic acid receptor and co-activator in μmol The formation of this complex is controlled by k3/k4 ratio which represents the ligand- receptor complex binding to co-activator and measured practically as EC50. The higher k3/k4 ratio, the better binding interaction of the intermediate complex to its co-activator.

Reactions
1. Ligand-Receptor complex formation (protein complex formation): Ligand + Receptor <=> Ligand-Receptor
   rate = RAR_retinoids * (k1 * L * R - k2 * LR)
   with k1 = 0.6, k2 = 0.1
   GO:0016922
2. Ligand-Receptor-CoActivator complex formation: Ligand-Receptor + CoActivator <=> Ligand-Receptor-CoActivator
   rate = RAR_retinoids * (k1 * LR * CA - k2 * LRCA)
   with k1 = 0.014, k2 = 0.2
   GO:0016922